# beta-1,2-mannobiose phosphorylase
EC 2.4.1.339
Class: Transferases > Glycosyltransferases > Hexosyltransferases
Systematic name: beta-D-mannopyranosyl-(1->2)-D-mannopyranose:phosphate alpha-D-mannosyltransferase

## Reaction
  beta-D-mannopyranosyl-(1->2)-D-mannopyranose + phosphate = D-mannopyranose + alpha-D-mannose 1-phosphate

## Reactions in KEGG
  beta-1,2-Mannobiose + Orthophosphate <=> D-Mannose + D-Mannose 1-phosphate (R11398)

## Substrates
  beta-D-mannopyranosyl-(1->2)-D-mannopyranose; phosphate

## Products
  D-mannopyranose; alpha-D-mannose 1-phosphate

## Comment
  The enzyme, originally characterized from the thermophilic anaerobic bacterium Thermoanaerobacter sp. X514, catalyses a reversible reaction. cf. EC 2.4.1.340, 1,2-beta-oligomannan phosphorylase.

## Orthologs
  beta-1,2-mannobiose phosphorylase / 1,2-beta-oligomannan phosphorylase (K20885)

## History
  EC 2.4.1.339 created 2016

## References
  Chiku K et al. Discovery of two beta-1,2-mannoside phosphorylases showing different chain-length specificities from Thermoanaerobacter sp. X-514. PLoS One 9:e114882 (2014) PMID:25500577
  Tsuda T et al. Characterization and crystal structure determination of beta-1,2-mannobiose phosphorylase from Listeria innocua. FEBS Lett 589:3816-21 (2015) PMID:26632508
